Caption: Schematic diagram of the mating signal pathway of the yeast cell pheromone pathwayThe red horizontal line represents the inhibition of negative feedback; the green arrow represents the activation of positive feedback; the dashed arrow represents a shift in localization; I1 and I2 represent different negative feedback adjustment pathways; and P1 and P2 represent the two polar growth signaling pathways that are connected by light green arrows. The outline of the pathway is as follows: The binding of α-factor to its transmembrane receptor Ste2 leads to activation of the heterotrimeric G protein complex consisting of Gpa1 (Gα), Ste4 (Gβ), and Ste18 (Gγ). This causes dissociation of the Gβγ dimer (Ste4/Ste18) from Gα (Gpa1). The released Gβγ then recruits the PAK kinase Ste20 to the membrane and activates it. Ste20 initiates the MAPK cascade by phosphorylating the MAPKKK Ste11. Activated Ste11 phosphorylates the MAPKK Ste7, which then phosphorylates the MAPK Fus3. The activated Fus3 has two downstream effects: First, Fus3 directly phosphorylates and activates the formin Bni1, which nucleates actin cables for polarization. Second, Fus3 enters the nucleus and phosphorylates Ste12, a transcription factor that induces mating-specific genes. Fus3 also phosphorylates Far1, which inhibits the G1–S transition by binding to Cdc28-Cln2 complex. The Fus3-Far1 complex exits the nucleus and binds to Cdc24, promoting the activation of the Rho-GTPase Cdc42. Activated Cdc42 in turn stimulates Bni1.
Paper: Global quantitative understanding of non-equilibrium cell fate decision-making in response to pheromone. Sheng Li, et al. iScience. 2023 Oct 20;26(10):107885. PMC10520453, F1
Pathway figure: Global quantitative understanding of non-equilibrium cell fate decision-making in response to pheromone
